# Gordonia phage thymidylate synthase
KEGG ortholog K26644
